limonin
Homo sapiens, Comparative Toxicogenomics Database, MeSH C001546

Limonin results in decreased expression of mRNA:
- ALDH1A1, CCN2, NANOG, VIM (PMID 30738134)

Limonin results in increased activity of protein:
- CASP3, CASP9 (PMID 31702096)

Limonin results in decreased expression of protein:
- NANOG, VIM (PMID 30738134)

Limonin results in increased expression of mRNA:
- CDH1 (PMID 30738134)

Limonin results in increased expression of protein:
- CDH1 (PMID 30738134)

Limonin results in decreased activity of protein:
- CYP3A4 (PMID 22001672)

Limonin affects the localization of protein:
- YAP1 (PMID 30738134)

Interactions in context:
- limonin results in decreased expression of and results in decreased activity of ALDH1A1 protein (PMID 30738134)

Effects on cell and tissue processes:
- limonin results in increased apoptotic process, in A549 Cells (PMID 31702096)
- limonin results in decreased cell migration, in HeLa Cells (PMID 30738134)
- limonin results in decreased cell migration, in Cervix Uteri, Cell Line, Tumor (PMID 30738134)
- limonin results in decreased cellular metabolic process, in A549 Cells (PMID 31702096)
- [limonin results in decreased stem cell development] which results in decreased cellular metabolic process, in HeLa Cells (PMID 30738134)
- [Ribavirin affects hydrocarbon metabolic process] which results in increased abundance of limonin, in Lung, Cell Line, Tumor (PMID 36529159)
- limonin affects protein export from nucleus, in HeLa Cells, Cell Nucleus (PMID 30738134)
- [limonin affects protein export from nucleus] which results in increased export of YAP1 protein, in HeLa Cells, Cell Nucleus (PMID 30738134)
- limonin results in increased reactive oxygen species biosynthetic process, in A549 Cells (PMID 31702096)
- [limonin results in increased reactive oxygen species biosynthetic process] which results in increased abundance of Reactive Oxygen Species, in A549 Cells (PMID 31702096)
- limonin results in decreased stem cell development, in HeLa Cells (PMID 30738134)
- limonin results in decreased stem cell development, in Cervix Uteri, Cell Line, Tumor (PMID 30738134)
